SEH1L (SEH1-like (S. cerevisiae))
Signalling relations curated in SPIKE. Organism: Homo sapiens.

- Member of: Nuclear Pore Complex (NPC) (complex)
- Interacts with: BECN1 (IP) [PMID 20562859]